# UK-47265
KEGG compound C11701

[Properties]
Formula: C13H12Cl2N6O
Exact mass: 338.045
Mol weight: 339.18

[Cross-references]
CAS: 81886-52-4
PubChem: 13866
ChEBI: 9848
NIKKAJI: J344.127J
